Paper: PMC8779771
Pathway figure: Disease Outcome and Brain Metabolomics of Cyclophilin-D Knockout Mice in Sepsis
